Regulon: T-box(Gly) regulon
Species: Streptococcus mutans UA159
Database: RegPrecise 3
Biological process: Amino acid metabolism
Effector: Gly-tRNA
Regulator family: RF00230
Regulog: T-box(Gly) - Streptococcaceae
Regulator type: RNA regulatory element
Size: 3 genes in 1 operons
Method: comparative genomics reconstruction; positions are relative to the first gene's start codon

Regulated operons:
- glyQ-glyS-ylaC. Element: TGTTAAGAAAGAGAG... at -415 (score 60.2). Genes: glyQ (SMU.445): Glycyl-tRNA synthetase alpha chain (EC 6.1.1.14); glyS (SMU.446): Glycyl-tRNA synthetase beta chain (EC 6.1.1.14); ylaC (SMU.447): hypothetical protein.
